Relations of Homo sapiens KRTAP5-10 in Comparative Toxicogenomics Database, through Pathway Commons

KRTAP5-10 is affected by Resveratrol [PMID 23557933]; benzo[a]pyrene [PMID 27901495]; butanal [PMID 26079696].